FLAD1
Organism: Homo sapiens
Identifier: Q8NFF5
Protein name: Bifunctional FAD diphosphatase/FAD synthase

Regulation collected from pathway and interaction resources:
- AR (Androgen receptor) regulates transcription of FLAD1 [HTRIdb; PMID 20610535]
- E2F4 (Transcription factor E2F4) regulates transcription of FLAD1 [ARACNe-GTEx, HTRIdb, JASPAR, PAZAR, DoRothEA confidence B; PMID 17531812]
- Binding partners, no direction known: FLAD1 [HINT, HPRD, HuRI, IntAct; PMID 38688286, 16189514, 25416956, 31515488]; PRTFDC1 [HPRD, HuRI, SPIKE; PMID 16189514, 17145710]; TRIM23 [HPRD, HuRI, SPIKE; PMID 16189514, 17145710]

Intercellular roles and location: intracellular